Scavenging by Class B Receptors

Organism: Homo sapiens
Source: Reactome R-HSA-3000471; GO: receptor-mediated endocytosis (GO:0006898)

Class B receptors have two transmembrane domains separated by an extracellular loop (reviewed in Adachi and Tsujimoto 2006, Areschoug and Gordon 2009).
References, PMID: 16712941, 19388903

Parent pathway: Binding and Uptake of Ligands by Scavenger Receptors

Steps, following the curated links (steps without a link are placed after those that make their inputs):

Reaction 1: SCARB1 (SR-BI, CLA-1) binds ligands
Ligands of SR-BI [extracellular region] + SCARB1-2 [plasma membrane] -> SR-BI:Ligand [plasma membrane]
SCARB1 (SR-BI) binds low density lipoprotein (LDL), acetylated LDL, oxidized LDL, high density lipoprotein (HDL) (Calvo et al. 1997, Murao et al. 1997, Rhainds et al. 1999, inferred from hamster in Acton et al. 1994). SCARB1 binds HDL via its protein moiety, including apolipoproteins A-I, A-II, CII, CIII and E (Bultel-Brienne et al. 2002, inferred from mouse in Xu, Laccotripe et al. 1997, Li et al. 2002). SCARB1 also binds serum amyloid A protein (Baranova et al. 2005), and lipopolysaccharide (LPS) (Vishnyakova et al. 2003). SCARB1 is expressed on the extracellular face of the plasma membrane of several types of polarized epithelial cells.
Where:
  Ligands of SR-BI = any of LDL, acetylated LDL, oxidized LDL, spherical HDL, LPS, SAA1(19-122)
  LDL = complex of APOB(28-4563), 1500 CHEST, 690 PL, 170 TAGs, 670 CHOL
  CHEST = cholesteryl ester
  PL = phospholipid
  TAGs = triglyceride
  CHOL = cholesterol
  acetylated LDL = complex of 1500 CHEST, 690 PL, AcK-APOB, 170 TAGs, 670 CHOL
  AcK-APOB: with N6-acetyl-L-lysine
  oxidized LDL = complex of 1500 CHEST, hydroxy fatty acid, lysoPC, oxidized apoB-100, 7-ketocholesterol, 690 PL, 170 TAGs, hydroperoxy fatty acid, 670 CHOL
  lysoPC = lysophosphatidylcholine
  oxidized apoB-100: with L-tyrosine residue at 2665, L-tyrosine residue at 2845, L-tyrosine residue at 4019, L-tyrosine residue at 4531, L-tyrosine residue at 680, L-tyrosine residue at 883, N'-formyl-L-kynurenine at 583, Oxohistidine (from histidine) at 2507, Oxohistidine (from histidine) at 4529, Oxohistidine (from histidine) at 596, dihydroxyphenylalanine (Phe) at 1020, dihydroxyphenylalanine (Phe) at 144, dihydroxyphenylalanine (Phe) at 276, dihydroxyphenylalanine (Phe) at 3295, dihydroxyphenylalanine (Phe) at 3923, dihydroxyphenylalanine (Phe) at 3926, 2 x dihydroxyphenylalanine (Phe) at 4380, dihydroxyphenylalanine (Phe) at 4451, dihydroxyphenylalanine (Phe) at 56, glutamyl semialdehyde (Pro) at 1007, glutamyl semialdehyde (Pro) at 145, glutamyl semialdehyde (Pro) at 2620, glutamyl semialdehyde (Pro) at 2659, glutamyl semialdehyde (Pro) at 3262, glutamyl semialdehyde (Pro) at 3293, glutamyl semialdehyde (Pro) at 3310, glutamyl semialdehyde (Pro) at 3593, glutamyl semialdehyde (Pro) at 65, glutamyl semialdehyde (Pro) at 663, modified L-lysine residue at 2195, modified L-lysine residue at 2208
  spherical HDL = complex of 160 CHEST, 4 APOA1(25-267), 140 PL, 20 TAGs, 40 CHOL
  LPS = lipopolysaccharide
  SR-BI:Ligand = complex of Ligands of SR-BI, SCARB1-2
References, PMID: 10103054, 9254056, 9409200, 11861652, 15576377, 9211901, 12651854, 12138091
Leads to: step 2

Reaction 2: SCARB1:ligand is endocytosed
SR-BI:Endocytosed Ligand [plasma membrane] -> SR-BI:Endocytosed Ligand [endocytic vesicle membrane]
The SCARB1 (SR-BI, SR-BII):ligand complex is endocytosed (Calvo et al. 1997, Murao et al. 1997, Rhainds et al. 1999, Vishnyakova et al. 2003, Baranova et al. 2005, Eckhardt et al. 2004) but selective lipid uptake from lipoprotein particles does not require SR-BI endocytosis in mouse (Nieland et al. 2005) but is partly dependent on endocytosis in human (Zhang et al. 2007). HDL particles are resecreted after lipid unloading in the endocytic pathway (Pagler et al. 2006; Zhang et al. 2007). SR-BI colocalizes with caveolae (inferred from mouse, Babitt et al. 1997) while SR-BII, an alternatively spliced form of SCARB1, localizes to clathrin-coated pits due to a dileucine motif in the cytosolic tail (inferred from mouse, Eckhardt et al. 2006). Endocytosis of oxidized LDL by SR-BI is independent of caveolae, microtubules, and actin cytoskeleton (inferred from mouse, Sun et al. 2007).
Where:
  SR-BI:Endocytosed Ligand = complex of Endocytosed Ligands of SR-BI, SCARB1-2
  Endocytosed Ligands of SR-BI = any of LDL, acetylated LDL, oxidized LDL, LPS, SAA1(19-122)
References, PMID: 17876058, 17710648, 10103054, 16488891, 9409200, 15576377, 15866482, 9211901, 14726519, 16368683, 12651854, 9148942

Reaction 3: Platelet glycoprotein IV (CD36) binds ligands
Ligands of CD36 [extracellular region] + 4xPalmC-CD36 [plasma membrane] -> Platelet glycoprotein IV:Ligand [plasma membrane]
CD36 (Platelet glycoprotein IV) binds oxidized LDL (Janabi et al. 2000, Endemann et al. 1993) through both the lipid and the protein moieties of LDL (Boullier et al. 2000), oxidized phospholipids (Podrez et al. 2002), long-chain fatty acids (inferred from rat and mouse, Abumrad et al. 1993, Laugerette et al. 2005), hexarelin (a hexapeptide member of the growth hormone-releasing peptide family) (inferred from rat and mouse, Bodart et al. 2002), betaglucan (Means et al. 2009), oxidized and native phosphatidylserine (Greenberg et al. 2006) and apoptotic cells (Ren et al. 1995; Fadok et al. 1998), lipopeptide from Staphylococcus aureus as well as lipoteichoic acid from Gram-positive bacteria, both in cooperation with TLR2 (inferred from mouse, Hoebe et al. 2005). As inferred from mouse, CD36 also binds phosphatidylinositol, and HDL.
Where:
  Ligands of CD36 = any of oxidized LDL, zymosan, LTA, oxidised phospholipid, PS, PI, spherical HDL, LCFAs
  zymosan = (1->3)-beta-D-glucan
  LTA = lipoteichoic acid
  PS = 3-sn-phosphatidyl-L-serine
  PI = 1-phosphatidyl-1D-myo-inositol(1-)
  LCFAs = long-chain fatty acid
  4xPalmC-CD36: with S-palmitoyl-L-cysteine at 3, S-palmitoyl-L-cysteine at 464, S-palmitoyl-L-cysteine at 466, S-palmitoyl-L-cysteine at 7
  Platelet glycoprotein IV:Ligand = complex of Ligands of CD36, 4xPalmC-CD36
References, PMID: 7685021, 12105195, 10938017, 10772654, 17101731, 19237602, 16276419, 10734051, 7536797, 9834113, 11988484, 7688729, 15690042
Leads to: step 4
Leads on, in another pathway, to: oxLDL:CD36 binds TLR4:TLR6 (in Regulation of TLR by endogenous ligand)

Reaction 4: Platelet glycoprotein IV:ligand (CD36:ligand) is endocytosed
Platelet glycoprotein IV:Ligand [plasma membrane] -> Platelet glycoprotein IV:Ligand [endocytic vesicle membrane]
The Platelet glycoprotein IV (CD36):ligand complex is endocytosed (Zeng et al. 2003, McDermott_Roe et al. 2008, Nilsen et al. 2008, Collins et al. 2009). The endocytosis of CD36:oxidized LDL is independent of caveolin (Zeng et al. 2003) and dependent on actin (Collins et al. 2009). As inferred from mouse, endocytosis of CD36:oxidized LDL is independent of caveolae, microtubules, and actin cytoskeleton, but dependent on dynamin (Sun et al. 2007).
References, PMID: 17876058, 19740737, 18458151, 18558917, 12947091

Reaction 5: CD5L (AIM) binds bacterial ligands
LPS,LTA + CD5L -> CD5L:LPS,LTA
Compartment: extracellular region
CD5L (also called AIM) is secreted from macrophages, binds lipopolysaccharide and lipoteichoic acid of bacteria (Sarrias et al. 2005, Martinez et al. 2014) and, hence binds intact bacteria. CD5L forms circulating complexes with soluble IgM (Arai et al. 2013; Hiramoto et al. 2018, Chen et al. 2024, Wang et al. 2024), and dissociates from IgM in disease conditions such as acute or chronic kidney injury (Arai et al. 2016, Yasuda et al. 2024). CD5L interacts with the scavenger receptor CD36 on plasma membranes (inferred from mouse homologs in Kurokawa et al. 2010).
Where:
  LPS,LTA = any of LPS, LTA
  CD5L:LPS,LTA = complex of LPS,LTA, CD5L
References, PMID: 24583716, 30324136, 16030018, 39477921, 39333069, 23562157, 20519120

Reaction 6: CD5L (AIM) binds damage-associated patterns (DAMPs)
CD5L + DAMP ligand of CD5L -> CD5L:DAMP ligand
Compartment: extracellular region
CD5L binds damage-associated molecular patterns (DAMPs), such as PRDX1, S100A9, and HMGB1, which are released from damaged human or mouse cells (Maehara et al. 2021). The binding of CD5L to DAMPs occurs through Ca²⁺-mediated interactions and disulfide bonds (mainly via Cys191 of CD5L) (Chen et al. 2024). CD5L forms circulating complexes with soluble IgM (Arai et al. 2013; Hiramoto et al. 2018, Chen et al. 2024, Wang et al. 2024), and dissociates from IgM in disease conditions such as acute or chronic kidney injury (Arai et al. 2016, Yasuda et al. 2024), and facilitates DAMP removal through its interactions with the scavenger receptors such as CD36 and KIM-1 (inferred from mouse homologs in Kurokawa et al. 2010; Arai et al. 2016). CD5L is also transcriptionally induced in CD11b+ cells in the brain during cerebral stroke and binds to DAMPs at the injured area (Maehara et al. 2021).
Where:
  DAMP ligand of CD5L = any of HMGB1, PRDX1, S100A9
  CD5L:DAMP ligand = complex of CD5L, DAMP ligand of CD5L
References, PMID: 30324136, 34525359, 26726878, 39477921, 39333069, 23562157, 38006711, 20519120

Reaction 7: SSC5D binds ligands
SSC5D + PAMPs -> SSC5D:PAMP
Compartment: extracellular region
SSC5D is a secreted member of group B of the SRCR superfamily. Human SSC5D binds surfaces of whole bacteria and is able to discriminate pathogenic strains from non-pathogenic strains (Bessa Pereira et al. 2016). Mouse Ssc5d (S5D-SRCRB) binds bacterial surface polymers (peptidoglycan, lipopolysaccharide), yeast surface polymers (beta-glucan), and glycoproteins (Galectin-1, Galectin-3, Laminin). Human SSC5D may bind similar ligands but this has not yet been demonstrated. Mouse Ssc5d is expressed in the urogenital tract (Miró-Julià et al. 2014).
Where:
  SSC5D:PAMP = complex of SSC5D, PAMPs
References, PMID: 27790215

Genes (10): APOA1, APOB, CD36, CD5L, HMGB1, PRDX1, S100A9, SAA1, SCARB1, SSC5D